Reaction: D-galactose + N-hexadecanoylsphing-4-enine = beta-D-galactosyl-(1<->1')-N-hexadecanoylsphing-4-enine + H2O
Mass and charge balanced.
Compounds:
- D-galactose (MNXM1108176; chebi:4139), C6H12O6, charge 0, SMILES OC[C@H]1OC(O)[C@H](O)[C@@H](O)[C@H]1O
- N-hexadecanoylsphing-4-enine (MNXM1371309; chebi:72959), C34H67NO3, charge 0, SMILES CCCCCCCCCCCCC/C=C/[C@@H](O)[C@H](CO)NC(=O)CCCCCCCCCCCCCCC
- beta-D-galactosyl-(1<->1')-N-hexadecanoylsphing-4-enine (MNXM54210; chebi:83259), C40H77NO8, charge 0, SMILES CCCCCCCCCCCCC/C=C/[C@@H](O)[C@H](CO[C@@H]1O[C@H](CO)[C@H](O)[C@H](O)[C@H]1O)NC(=O)CCCCCCCCCCCCCCC
- H2O (WATER; mnx:WATER), H2O, charge 0, SMILES [H]O[H]

The same reaction in each source database:
- MetaCyc: beta-D-galactosyl-N-hexadecanoylsphingosine + H2O => N-hexadecanoylsphingosine + D-galactopyranose

Names: galactosylceramidase; glycosylceramidase
EC numbers: 3.2.1.46 (galactosylceramidase); 3.2.1.62 (glycosylceramidase)
Source identifiers: MetaCyc RXN-22896
MetaNetX MNXR199627
